Curated chemical-gene interactions, Comparative Toxicogenomics Database
Organism: organism not stated

The compound results in decreased activity of protein:
- HMGCR (PMID 10814523)

Interactions in context:
- the compound inhibits the reaction [Guanidine promotes the reaction [SOD1 protein mutant form binds to SOD1 protein mutant form]] (PMID 27556028)

Effects on cell and tissue processes:
- the compound inhibits the reaction [Guanidine promotes the reaction [[SOD1 protein mutant form binds to SOD1 protein mutant form] which results in increased protein homooligomerization]] (PMID 27556028)

Compound: mevastatin (MeSH C012258)
